Pathway figure: Lumican in Carcinogenesis—Revisited
Paper: Lumican in Carcinogenesis—Revisited. Eirini-Maria Giatagana, et al. Biomolecules. 2021 Sep;11(9):1319. PMC8466546, F1

Caption: Schematic representation of lumican’s signaling in carcinogenesis. (a) Inhibiting the binding of FOXO3 to the lumican promoter by the small molecular weight leads to decreased FOXO3-dependent lumican expression and neuroblastoma cell migration. (b) Upon lumican downregulation, its colocalization with p120 catenin (p120ctn) decreases, leading to actin cytoskeleton remodeling and accelerated lung cancer cell invasion. (c) Lumican-deficient hepatic cancer cells show decreased invasion and migration mediated by reducing IGF-IR, ERK-1, and JNK activation status. (d) Lumican is an upstream regulator of the TGF-β2/Smad 2 signaling pathway in an osteosarcoma cell model, regulating cell adhesion. (e) Lumican interacts with the integrin β1/FAK signaling axis, affecting tumor progression positively or negatively. (f) Lumican induces the dimerization of the EGFR receptors and their subsequent uptake and degradation, leading to attenuated PDAC cell growth. (g) Hypoxia significantly reduces lumican secretion from pancreatic stellate cells and results in attenuated PDAC cell growth. (h) Lumican affects the signaling of Snail, an EMT trigger molecule that facilitates cancer metastasis, attenuating melanoma metastasis to the lungs.
